Curated chemical-gene interactions, Comparative Toxicogenomics Database
Organism: Caenorhabditis elegans

The compound results in increased expression of mRNA:
- cyp-31A3, cyp-35A1, cyp-35A2, cyp-35A3, cyp-35A4, cyp-35A5, cyp-35B2, cyp-35C1 (PMID 11697852)

Compound: Primaquine (MeSH D011319)
